A lipid-related gene of Drosophila melanogaster (LIPID MAPS Proteome Database).

Catalytic Activity: Protein N(6)-(dihydrolipoyl)lysine + NAD(+) = protein N(6)-(lipoyl)lysine + NADH.
Cofactor: Note=Binds 1 FAD per subunit. ;
Similarity: Belongs to the class-I pyridine nucleotide-disulfide oxidoreductase family.
GO function: dihydrolipoyl dehydrogenase activity (IEA); flavin adenine dinucleotide binding (IEA)
GO process: cell redox homeostasis (IEA)
GO component: lipid particle (IDA)
Domains: Dihydrolipoamide dehydrogenase; FAD-dependent pyridine nucleotide-disulphide oxidoreductase; FAD/NAD-linked reductase, dimerisation domain; Pyridine nucleotide-disulphide oxidoreductase, FAD/NAD(P)-binding domain; Pyridine nucleotide-disulphide oxidoreductase, NAD-binding domain; Pyridine nucleotide-disulphide oxidoreductase, class I, active site; Pyridine nucleotide-disulphide oxidoreductase, dimerisation domain

This is CG7430, CG7430 gene product from transcript CG7430-RA (Drosophila melanogaster).